Cp: innate immunity interactions
Curated in InnateDB. Organism: Mus musculus.

- Cp interacts with Cebpd (physical association; Cp dna). chromatin immunoprecipitation array, macrophage, bone marrow, PMID 19270711